Organism: Streptococcus pneumoniae serotype 4 (strain ATCC BAA-334 / TIGR4)

Sub-pathway: L-isoleucine from 2-oxobutanoate
Step 2 of 4: Ketol-acid reductoisomerase (NADP(+)), gene ilvC (SP_0447), UniProt Q97SD7, EC 1.1.1.86
  (2R)-2,3-dihydroxy-3-methylbutanoate + NADP(+) = (2S)-2-acetolactate + NADPH + H(+) [RHEA:22068]
  (2R,3R)-2,3-dihydroxy-3-methylpentanoate + NADP(+) = (S)-2-ethyl-2-hydroxy-3-oxobutanoate + NADPH + H(+) [RHEA:13493]
  Cofactors: Mg(2+)
  Evidence for the pathway: by sequence model
Step 3 of 4: Dihydroxy-acid dehydratase, gene ilvD (SP_2126), UniProt P65159, EC 4.2.1.9
  (2R)-2,3-dihydroxy-3-methylbutanoate => 3-methyl-2-oxobutanoate + H2O [RHEA:24809]
  (2R,3R)-2,3-dihydroxy-3-methylpentanoate => (S)-3-methyl-2-oxopentanoate + H2O [RHEA:27694]
  Cofactors: [2Fe-2S] cluster, Mg(2+)
  Function: Functions in the biosynthesis of branched-chain amino acids. Catalyzes the dehydration of (2R,3R)-2,3-dihydroxy-3-methylpentanoate (2,3-dihydroxy-3-methylvalerate) into 2-oxo-3-methylpentanoate (2-oxo-3-methylvalerate) and of (2R)-2,3-dihydroxy-3-methylbutanoate (2,3-dihydroxyisovalerate) into 2-oxo-3-methylbutanoate (2-oxoisovalerate), the penultimate precursor to L-isoleucine and L-valine, respectively.
  Evidence for the pathway: by sequence model

Pathway: L-isoleucine biosynthesis (amino-acid biosynthesis) in Streptococcus pneumoniae serotype 4 (strain ATCC BAA-334 / TIGR4).
